SAG1910 regulon
Streptococcus gallolyticus UCN34, RegPrecise 3

Biological process: unknown
Regulator family: MarR
Regulator locus tag: GALLO_0210
Regulog: SAG1910 - Streptococcaceae
Regulator type: Transcription factor
Regulation mode: repressor
Size: 1 genes in 1 operons
Method: comparative genomics reconstruction; positions are relative to the first gene's start codon

Regulated operons:
Operon SDEG_0249
  Site: AAGCACTATTTAGTGATA at -82 (score 5.6)
  SDEG_0249 (GALLO_0211): Predicted NADPH-dependent FMN reductase
